Relations of Homo sapiens GPR157 in Comparative Toxicogenomics Database, through Pathway Commons
Gene-to-gene relations here were derived automatically, often by joining two papers through a shared chemical. They need not mean that one gene acts on the other.

GPR157 has its expression controlled by TGFB1 [PMID 30165855].
GPR157 is affected by 17beta-estradiol [PMID 30165855]; 2,3,7,8-tetrachlorodibenzodioxine [PMID 22298810, 26377647]; Aflatoxin B2 alpha [PMID 30157460]; N(alpha)-methyl-L-tryptophan [PMID 31054353]; S-(1,2-dichlorovinyl)-L-cysteine [PMID 35811015]; afimoxifene [PMID 21233418]; aflatoxin B1 [PMID 30157460]; all-trans-retinoic acid [PMID 33167477]; benzo[a]pyrene [PMID 27901495]; benzo[e]pyrene [PMID 30157460]; bisphenol A [PMID 34585602, 36232920]; bortezomib [PMID 20977926]; cisplatin [PMID 27392435]; doxorubicin [PMID 29803840]; entinostat [PMID 27188386]; estrogen [PMID 21233418]; lipopolysaccharide [PMID 35811015]; methapyrilene [PMID 30157460]; paracetamol [PMID 22230336, 29067470, 33387578]; trichostatin A [PMID 24935251]; triclosan [PMID 30510588]; valproic acid [PMID 23179753, 24383497, 24935251, 29154799]; vorinostat [PMID 27188386].